lysine acetyltransferase 6B
Class: enzyme
Family: Histone acetyltransferases (HATs)
Genes: human KAT6B; mouse Kat6b

Ligands:
1. PF-9363 (inhibitor, inhibition, selective; pIC50 8.6; human; PMID 37557181)
2. prifetrastat (inhibitor, inhibition, selective; pKi 8.4; human)